MUK1 (SGD:S000005991)
GO-CAM causal activity model. Organism: Saccharomyces cerevisiae S288C.

Annotated activities:
- MUK1 has guanyl-nucleotide exchange factor activity; input YPT53 [direct assay: PMID 23612966]
- MUK1 has guanyl-nucleotide exchange factor activity [direct assay: PMID 23264632]
- MUK1 has guanyl-nucleotide exchange factor activity; input VPS21 [direct assay: PMID 23612966]
- MUK1 has guanyl-nucleotide exchange factor activity; input YPT52 [direct assay: PMID 23612966]
- MUK1 acts in protein localization to endosome [genetic interaction: PMID 23264632]
- MUK1 acts in Golgi to endosome transport [genetic interaction: PMID 23612966]
- MUK1 acts in late endosome to vacuole transport via multivesicular body sorting pathway [genetic interaction: PMID 23612966]
Other statements:
- MUK1 (located in cytoplasm) [high throughput direct assay: PMID 14562095]
- MUK1 (located in cytosol) [direct assay: PMID 23612966]